# Bardet-Biedl syndrome 1 protein
KEGG ortholog K16746
Symbol: BBS1

[Diseases]
  Bardet-Biedl syndrome (H00418)

[Functional classification]
  KEGG Orthology (KO) > Brite Hierarchies > Protein families: signaling and cellular processes > Cilium and associated proteins
  Cilium and associated proteins > Primary cilia and associated proteins > BBSome

[Genes in model organisms]
  Homo sapiens (human): BBS1
  Mus musculus (house mouse): Bbs1
  Drosophila melanogaster (fruit fly): BBS1
  Caenorhabditis elegans (nematode): bbs-1
  Rattus norvegicus (rat): Bbs1
  Danio rerio (zebrafish): bbs1

[Cross-references]
  GO: 0034464

[References]
  Oeffner F et al. Novel interaction partners of Bardet-Biedl syndrome proteins. Cell Motil Cytoskeleton 65:143-55 (2008) PMID:18000879
  Nachury MV et al. A core complex of BBS proteins cooperates with the GTPase Rab8 to promote ciliary membrane biogenesis. Cell 129:1201-13 (2007) PMID:17574030
